EC 2.1.1.260: rRNA small subunit pseudouridine methyltransferase Nep1

Reaction catalysed:
- pseudouridine(1191) in yeast 18S rRNA + S-adenosyl-L-methionine = N(1)-methylpseudouridine(1191) in yeast 18S rRNA + S-adenosyl-L-homocysteine + H(+)
Comments:
- This enzyme, which occurs in both prokaryotes and eukaryotes, recognizes specific pseudouridine residues (Psi) in small subunits of ribosomal RNA based on the local RNA structure.
- It recognizes Psi(914) in 16S rRNA from the archaeon Methanocaldococcus jannaschii, Psi(1191) in yeast 18S rRNA, and Psi(1248) in human 18S rRNA.
Class: Transferases (EC 2.-.-.-) > Transferring one-carbon groups (EC 2.1.-.-) > Methyltransferases (EC 2.1.1.-)
Rhea reactions: a pseudouridine in rRNA + S-adenosyl-L-methionine = an N(1)-methylpseudouridine in rRNA + S-adenosyl-L-homocysteine + H(+) (RHEA:46696); pseudouridine(1248) in human 18S rRNA + S-adenosyl-L-methionine = N(1)-methylpseudouridine(1248) in human 18S rRNA + S-adenosyl-L-homocysteine + H(+) (RHEA:46712); pseudouridine(914) in M. jannaschii 16S rRNA + S-adenosyl-L-methionine = N(1)-methylpseudouridine(914) in M. jannaschii 16S rRNA + S-adenosyl-L-homocysteine + H(+) (RHEA:46716); pseudouridine(1191) in yeast 18S rRNA + S-adenosyl-L-methionine = N(1)-methylpseudouridine(1191) in yeast 18S rRNA + S-adenosyl-L-homocysteine + H(+) (RHEA:54308)

Swiss-Prot proteins (1 in 1 organisms):
- Saccharomyces cerevisiae (strain ATCC 204508 / S288c) (Baker's yeast): EMG1 (Q06287)
